sulfinylidenemethanethione (cpd34691) in ModelSEED biochemistry

formula COS2, charge 0, mass 92.13; SMILES O=S=C=S; InChIKey MRGNQEVEBMBQRB-UHFFFAOYSA-N

MetaCyc CPD-20499

Formed in:
- O2 + Carbon disulfide + Reduced flavin <=> H2O + H+ + Flavin + sulfinylidenemethanethione (rxn45334)
Consumed in:
- H2O + sulfinylidenemethanethione <=> H+ + S + monothiocarbonate (rxn47481)